An enzyme

## Reaction
  5-methylphenazine-1-carboxylate + NADH + O2 = pyocyanin + NAD+ + CO2 + H2O

## Reactions in KEGG
  Phenazine-1-carboxylate + NADH + Oxygen + H+ <=> 1-Hydroxyphenazine + NAD+ + CO2 + H2O (R11578)
  5-Methylphenazine-1-carboxylate + NADH + Oxygen <=> Pyocyanine + NAD+ + CO2 + H2O (R11346)

## Substrates
  5-methylphenazine-1-carboxylate; NADH; O2

## Products
  pyocyanin; NAD+; CO2; H2O

## Pathways
  Phenazine biosynthesis (map00405)
  Metabolic pathways (map01100)
  Biosynthesis of secondary metabolites (map01110)

This enzyme is 5-methylphenazine-1-carboxylate 1-monooxygenase.
EC 1.14.13.218
Class: Oxidoreductases > Acting on paired donors, with incorporation or reduction of molecular oxygen > With NADH or NADPH as one donor, and incorporation of one atom of oxygen into the other donor
Systematic name: 5-methylphenazine-1-carboxylate,NADH:oxygen oxidoreductase (1-hydroxylating, decarboxylating)
Also called: phzS (gene name)

## Comment
  The enzyme, characterized from the bacterium Pseudomonas aeruginosa, is involved in the biosynthesis of pyocyanin, a toxin produced and secreted by the organism. It can also act on phenazine-1-carboxylate, converting it into phenazin-1-ol.

## Orthologs
  5-methylphenazine-1-carboxylate 1-monooxygenase (phzS, K20940)

## History
  EC 1.14.13.218 created 2016

## References
  Mavrodi DV et al. Functional analysis of genes for biosynthesis of pyocyanin and phenazine-1-carboxamide from Pseudomonas aeruginosa PAO1. J Bacteriol 183:6454-65 (2001) PMID:11591691
  Parsons JF et al. Structural and functional analysis of the pyocyanin biosynthetic protein PhzM from Pseudomonas aeruginosa. Biochemistry 46:1821-8 (2007) PMID:17253782
  Greenhagen BT et al. Crystal structure of the pyocyanin biosynthetic protein PhzS. Biochemistry 47:5281-9 (2008) PMID:18416536
